Kinetic measurements of one enzymatic reaction
Thermococcus litoralis: maltose-transporting ATPase (EC 7.5.2.1), malK (Q9YGA6). Source: Molecular and biochemical analysis of MalK, the ATP-hydrolyzing subunit of the trehalose/maltose transport system of the hyperthermophilic archaeon Thermococcus litoralis (PMID 10400644).
  - forward direction; rate law Michaelis-Menten; recombinant; pH 7.5, 80 °C; Vmax 7.5e-06 mol s^-1 g^-1, concentration(unknown compound) 0.02 mg/ml, concentration(GTP) 0.00012 to 0.001 M, Km(GTP) 0.00043 M

Reaction: Maltose + GTP + H2O <-> Maltose + GDP + Phosphate (SABIO-RK)